BH3-only proteins indirectly trigger BAX translocation, cyt c release, caspase activation, and apoptosis during TFD-induced neuronal cell death
Intrinsic and extrinsic pathway signaling during neuronal apoptosis. Girish V. Putcha, et al. J Cell Biol. 2002 Apr 29;157(3):441-453. PMC2173286, F9

BH3-only proteins indirectly trigger BAX translocation, cyt c release, caspase activation, and apoptosis during TFD-induced neuronal cell death. (A) Shown are four proposed models depicting how BH3-only proteins, such as BIM and HRK, may promote BAX translocation and its downstream sequelae during TFD in SCG and CG neurons. Models 1 and 2 invoke direct interaction of BH3 donors with BAX, whereas models 3 and 4 involve BH3-only proteins indirectly triggering BAX translocation via inactivating interactions with antiapoptotic BCL-2 proteins. We favor model 4 for reasons discussed in the text. (B) A dynamic equilibrium model for BAX translocation. During TFD in SCG and CG neurons, BIM and HRK are induced and inactivate antiapoptotic BCL-2 proteins, thereby altering the equilibrium between cytosolic and mitochondrial pools of BAX, culminating in apparent BAX translocation, multimerization, and integration, followed by cyt c release, caspase activation, and apoptotic cell death. See text for more details.

Possible Homo sapiens genes, matched automatically to the figure's text: BAX, BCL2, BCL2L2, BCL2L1, NGF, BCL2L11, HRK
